ARNT (Homo sapiens): relations recorded in Comparative Toxicogenomics Database
Pathway Commons computed the links between genes from records about chemicals. Many just mean that two genes share a chemical or a treatment in the cited papers.

ARNT changes the state of AHR [PMID 24299737, 24355420]; BRCA1 [PMID 16567799]; CYP1A1 [PMID 24355420]; CYP1B1 [PMID 16567799, 24299737]; GREB1 [PMID 24299737]; H2AX [PMID 28882572]; TFF1 [PMID 24299737].
ARNT controls consumption of Lasiocarpine [PMID 28882572]; aflatoxin B1 [PMID 28882572].
ARNT controls expression of ADH1A [PMID 27055685]; ADH1B [PMID 27055685]; ADH4 [PMID 27055685]; ADH6 [PMID 27055685]; AHR [PMID 37217010]; CA9 [PMID 11156414, 12615703, 15184875, 24299737]; COL7A1 [PMID 30381462]; CTSD [PMID 11165043, 22235307]; CYP1A1 [PMID 16972786, 18540824, 18848529, 19147701, 19710929, 20110263 and 4 more]; CYP1B1 [PMID 24299737]; CYP2E1 [PMID 28673560]; ESR1 [PMID 24299737]; FTL [PMID 33969609]; G6PC1 [PMID 31520823]; IL6 [PMID 20511231]; LAMC2 [PMID 30381462]; NPC1 [PMID 19131362]; SLC13A5; SLC2A2 [PMID 31520823]; TFF1 [PMID 22235307]; VEGFA [PMID 8756616, 8816435, 8917528, 9113979, 14645546, 14744778 and 5 more].
ARNT has its expression controlled by AHR [PMID 22138065]; AHRR [PMID 30980910]; MIR184 [PMID 35690295]; NOG [PMID 27188386].
ARNT has its state changed by ADIPOQ [PMID 16675542, 19081562, 22071320, 22235307, 24299737]; AHR [PMID 24299737, 24486526]; AKR1C3 [PMID 16675542, 19010312, 20036328, 22071320, 22235307, 24299737]; BMP15 [PMID 16675542, 22071320, 22235307, 22366471, 24299737]; BMP2 [PMID 16675542, 22071320, 22235307, 23313114, 24299737]; BRCA1 [PMID 21507987]; CA1 [PMID 11739637, 23720494]; CGA [PMID 16675542, 19501113, 20378682, 22071320, 22235307, 22451503 and 1 more]; CGB3 [PMID 8263139, 16675542, 18191855, 19368227, 20130263, 22071320 and 5 more]; CGB5 [PMID 8263139, 16675542, 18191855, 19368227, 20130263, 22071320 and 5 more]; CGB8 [PMID 8263139, 16675542, 18191855, 19368227, 20130263, 22071320 and 5 more]; COMT [PMID 15288375, 16675542, 22071320, 22235307, 24299737]; CXCL8 [PMID 16972788, 20228066, 21507987, 28238931]; CYP19A1 [PMID 9435150, 16024248, 16030167, 16054388, 16569475, 16675542 and 7 more]; CYP1A1 [PMID 15276085, 16675542, 20846786, 22071320, 22235307, 24299737 and 1 more]; CYP1A2 [PMID 10939628, 12814970, 15276085, 20846786]; CYP1B1 [PMID 10939628, 15276085, 15479032, 20846786]; CYP2C19 [PMID 9714305, 16675542, 22071320, 22235307, 24299737]; EGF [PMID 1502195, 11739637]; ESR1 [PMID 16061840, 16675542, 22071320, 22235307, 24299737]; ESRRA [PMID 16675542, 20351196, 22071320, 22235307, 24299737]; FGF8 [PMID 16675542, 22071320, 22235307, 24299737]; FGF9 [PMID 16675542, 22071320, 22235307, 22798350, 24299737]; FSHB [PMID 8263139, 16675542, 17028438, 18535249, 19081562, 19501113 and 15 more]; GDF9 [PMID 16675542, 22071320, 22235307, 22366471, 24299737].
ARNT has its state changed by HSD17B1 [PMID 16054388, 16675542, 18855374, 22071320, 22235307, 24299737]; HSD17B12 [PMID 16166196, 16675542, 17280614, 17641292, 22071320, 22235307 and 1 more]; HSD17B2 [PMID 16054388, 16675542, 22071320, 22235307, 24299737]; HSD17B4 [PMID 16054388, 16675542, 22071320, 22235307, 24299737]; HSD17B7 [PMID 16054388, 16675542, 22071320, 22235307, 24299737]; HSPA1A [PMID 16972788, 20228066, 21507987, 31730894]; HSPA1B [PMID 11739637, 16513158]; IFNA1 [PMID 11739637, 16005709]; IFNA13 [PMID 11739637, 16005709]; IFNG [PMID 11739637, 19306086]; IGF1 [PMID 16675542, 17656051, 19081562, 21239528, 21315524, 22071320 and 5 more]; IGF2 [PMID 16675542, 22071320, 22235307, 24055520, 24299737]; IL1A [PMID 1502195, 9278552, 11739637]; IL1B [PMID 1502195, 11739637]; IL6 [PMID 11739637, 16513158, 20471814, 21333594]; LEP [PMID 10965932, 11739637]; LHB [PMID 8263139, 16675542, 19394185, 22071320, 22235307, 23433069 and 1 more]; MCOLN1 [PMID 11739637, 20864526]; MIR182 [PMID 11739637, 22045813]; MIR183 [PMID 11739637, 22045813]; MIR96 [PMID 11739637, 22045813]; NAMPT [PMID 16675542, 22071320, 22235307, 23315983, 24299737]; NBDY [PMID 11739637, 23720494]; NCOA1 [PMID 12024042]; NCOA2 [PMID 12024042].
ARNT has its state changed by NCOA3 [PMID 12024042]; NGB [PMID 11739637, 19154338]; OGA; PPCDC [PMID 11739637, 23720494]; PRL [PMID 2943108, 12650681, 16675542, 22071320, 22235307, 24299737]; PSEN1 [PMID 11739637, 21239495]; SELENBP1 [PMID 16675542, 29255262]; SLC11A2 [PMID 11739637, 19306086]; SLC22A6 [PMID 10939628, 21244849]; SLC30A1 [PMID 11739637, 18615482]; SLC30A2 [PMID 11739637, 17065149, 17126599, 17349999, 19494234, 19496757]; SLC30A3 [PMID 11739637, 17349999]; SLC30A5 [PMID 11739637, 17234632]; SLC30A8 [PMID 11739637, 16984975]; SLC39A1 [PMID 11301334, 11739637, 12888280, 14525987, 15322118, 17126599 and 1 more]; SLC39A4 [PMID 11739637, 12801924, 14709598, 15322118, 17126599, 17202136]; SLC39A6 [PMID 11739637, 12839489, 17126599, 18272141]; SLC39A8 [PMID 11739637, 18390834]; SULT1E1 [PMID 16675542, 22071320, 22235307, 24299737]; TGFB1 [PMID 16675542, 18635743, 22071320, 22235307, 24299737]; TNF [PMID 7532385, 11739637, 16030167, 16513158, 16675542, 19306086 and 3 more]; TRPM7 [PMID 11739637, 30770447]; TRPV5 [PMID 11739637, 23968883]; TRPV6 [PMID 11739637, 21146870].
ARNT is affected by (-)-epigallocatechin 3-gallate [PMID 20450880, 22079256]; (S)-naringenin [PMID 20450880]; 17beta-estradiol [PMID 16675542, 22071320, 22127542, 22235307, 24299737, 31614463]; 1H-indole [PMID 9407059]; 2,3,4,7,8-Pentachlorodibenzofuran [PMID 11294989, 21703235]; 2,3,7,8-Tetrachlorodibenzofuran [PMID 11294989, 21703235]; 2,3,7,8-tetrachlorodibenzodioxine [PMID 8397410, 8524325, 8917696, 9056263, 9783729, 9787404 and 52 more]; 2-(2-amino-3-methoxyphenyl)chromen-4-one [PMID 15313166]; 3,3',4,4'-tetrachlorobiphenyl [PMID 11294989, 16972788, 18708364]; 3,3'-diindolylmethane [PMID 16972788]; 3-methylcholanthrene [PMID 11768231, 20348232, 21756928]; 4,4'-sulfonyldiphenol [PMID 31601247]; Aflatoxin B2 alpha [PMID 30157460]; Butylbenzyl phthalate [PMID 22138065]; CH-223191 [PMID 34571075, 35123993]; Glucose [PMID 15767253, 33962019]; N-acetyl-L-cysteine [PMID 16880289]; N-benzyloxycarbonyl-L-leucyl-L-leucyl-L-leucinal [PMID 15899923, 16880289]; Nonidet P-40 [PMID 26552463]; Omeprazole [PMID 21703235, 25826687]; PP2 [PMID 25082669]; Resveratrol [PMID 18708364, 19376845, 20846786, 21756928]; S-butyl-DL-homocysteine (S,R)-sulfoximine [PMID 16880289]; Vanadium [PMID 18541696]; Zinc deficiency [PMID 11739637].
ARNT is affected by acrolein [PMID 32699268, 32845096]; acteoside [PMID 21756928]; afimoxifene [PMID 19901195]; aflatoxin B1 [PMID 27153756, 36442682]; all-trans-retinoic acid [PMID 15075337]; alpha-naphthoflavone [PMID 11768231, 21127131]; alpha-pinene [PMID 32699268]; amphotericin B [PMID 16189267]; anthracene [PMID 28710019]; apigenin [PMID 20450880]; atrazine [PMID 22378314, 36216167]; azaspiracid [PMID 28939011]; benzo[a]pyrene [PMID 11768231, 16972788, 18247414, 20228066, 21256954, 21507987 and 6 more]; beta-naphthoflavone [PMID 17012224, 19901195, 21127131, 24486526]; carbamazepine [PMID 24752500]; chromium(6+) [PMID 17382205]; chrysin [PMID 16972788]; cobalt dichloride [PMID 10939628, 17599377, 20228066, 25826687, 26350169, 29960020 and 1 more]; coumestrol [PMID 19167446]; curcumin [PMID 16880289, 18682687, 19018768]; decabromodiphenyl ether [PMID 34571075, 35266255]; deguelin [PMID 33512557]; delphinidin [PMID 18603805]; desferrioxamine B [PMID 33962019, 35690295]; diclofenac [PMID 24752500].
ARNT is affected by dimethyl sulfoxide [PMID 16675542]; dioxygen [PMID 10939628, 11739637, 16189267, 27292261, 29800573]; dorsomorphin [PMID 27188386]; doxorubicin [PMID 29803840]; enzyme inhibitor [PMID 23301498]; fluoranthene [PMID 28710019]; fulvestrant [PMID 31601247]; gemcitabine [PMID 20103597]; genistein [PMID 10939628]; hydrogen peroxide [PMID 16880289, 18603805, 18951874, 22387692]; hydroquinone [PMID 35123993]; indirubin [PMID 12972062]; indole-3-acetic acid [PMID 9407059]; kaempferol [PMID 20450880, 20846786]; lead(0) [PMID 19921347]; melatonin [PMID 33962019]; methotrexate [PMID 24449571]; naphthalene [PMID 28710019]; nickel dichloride [PMID 29355601]; nickel sulfate [PMID 17382205]; okadaic acid [PMID 28939011]; ozone [PMID 27206323, 32699268, 32845096]; phenanthrene [PMID 28710019]; phenylmercury acetate [PMID 26272509, 27188386]; polycyclic arene [PMID 28710019, 30980910].
ARNT is affected by potassium chromate [PMID 17382205, 22079256]; pyrene [PMID 28710019]; quercetin [PMID 21256954, 21756928]; rotenone [PMID 33512557]; rutin [PMID 21756928]; sanguinarine [PMID 15993743]; tert-butyl hydroperoxide [PMID 35690295]; theophylline [PMID 18951874]; thimerosal [PMID 27188386]; trans-piceid [PMID 21756928]; valproic acid [PMID 23179753, 25979313, 28001369, 29154799]; vanadyl sulfate [PMID 16330358]; volatile organic compound [PMID 32699268].
ARNT is in a complex with AHR [PMID 17392787]; CA9; CAD; CCNG2; CTSD; CYP1A1; CYP1B1; EDN1; EPO; ESR1; FOXN4; G6PC1; HIF1A [PMID 8663540, 14681455, 23033253, 27721191, 30429208]; HSPB8; IL6; NFE2L2; RAF1; SORL1; SPTLC2; TFF1; TIPARP; TP53; TSKU; UGT1A1; UGT1A9.